Organism: Alcanivorax borkumensis (strain ATCC 700651 / DSM 11573 / NCIMB 13689 / SK2)

Member: Phosphate acyltransferase, gene plsX (ABO_1067), UniProt Q0VQN3, EC 2.3.1.274
  a fatty acyl-[ACP] + phosphate = an acyl phosphate + holo-[ACP] [RHEA:42292]
  Location: Cytoplasm
  Evidence for the pathway: by sequence model

Pathway: phospholipid metabolism (lipid metabolism) in Alcanivorax borkumensis (strain ATCC 700651 / DSM 11573 / NCIMB 13689 / SK2).
